Pyridoxine 5'-phosphate biosynthesis in Methylorubrum extorquens (strain CM4 / NCIMB 13688) (Methylobacterium extorquens)

Class: Cofactor biosynthesis

Sub-pathway: pyridoxine 5'-phosphate from D-erythrose 4-phosphate
Step 4 of 5: 4-hydroxythreonine-4-phosphate dehydrogenase, gene pdxA (Mchl_3930), UniProt B7KYJ1, EC 1.1.1.262
  4-(phosphooxy)-L-threonine + NAD(+) = 3-amino-2-oxopropyl phosphate + CO2 + NADH [RHEA:32275]
  Cofactors: Zn(2+), Mg(2+), Co(2+)
  Location: Cytoplasm
  Evidence for the pathway: by sequence model
